Olfr827 (MGI:MGI:3030661)
GO-CAM causal activity model. Organism: Mus musculus.

Annotated activities:
- Or9k7 acts causally upstream of or within G protein-coupled receptor signaling pathway [PMID 14611657]
- Or9k7 acts causally upstream of or within sensory perception of smell [PMID 14611657]
- Or9k7 has olfactory receptor activity [PMID 14611657]
Other statements:
- Or9k7 (located in membrane) [PMID 14611657]